Transcriptional regulator LsrR (lsrR, b1512, UniProt P76141)

Organism: Escherichia coli K-12 MG1655
General function: transcription, DNA-templated
Specific function: Regulates transcription of many different genes. In the absence of autoinducer 2 (AI-2), represses transcription of the lsrACDBFG operon and its own transcription. In the presence of AI-2, LsrR is inactivated by binding phospho-AI-2, leading to the transcription of the lsr genes.

Gene Ontology:
Function: carbohydrate binding; cytoplasm; DNA binding; regulation of transcription, DNA-templated; response to heat; transcription, DNA-templated